Caption: Insulin signaling pathway. The metabolic PI3K branch of insulin signaling pathway and tissue-specific actions of insulin are shown. PI3K branch of insulin signaling pathway plays a major role in gluconeogenesis in the liver, enhances NO production in the endothelium and heart, and glucose uptake in skeletal muscle, adipose tissue, and heart.
Paper: Role of Mitochondrial Dysfunction in Insulin Resistance. Jeong-a Kim, et al. Circ Res. ;102(4):401-414. PMC2963150, F5
Pathway figure: Insulin signaling pathway
